Causal activity model. Organism: Mus musculus.

1. serine-type endopeptidase activity, enabled by F2 [direct assay: PMID 18398001]
   input: F13a1 [PMID 18224415]
   directly negatively regulates (-) step 2 (F13b protein binding) [author statement supported by traceable reference: PMID 18224415]
   directly positively regulates (+) step 6 (F13a1 protein-glutamine gamma-glutamyltransferase activity) [author statement supported by traceable reference: PMID 18224415]
2. protein binding, enabled by F13b [physical interaction: PMID 18224415]
   input: F13a1 [PMID 18224415]
   part of: blood coagulation (occurs in plasma) [PMID 18224415]
   directly negatively regulates (-) step 6 (F13a1 protein-glutamine gamma-glutamyltransferase activity) [author statement supported by traceable reference: PMID 18224415]
3. activity of F13b [mutant phenotype: PMID 18224415]
   part of: biological_process [PMID 18224415]
4. biological process
   negatively regulates (-) step 5 (protein catabolic process) [mutant phenotype: PMID 18224415]
5. protein catabolic process
   input: F13a1 [PMID 18224415]
   is causally upstream of step 6 (F13a1 protein-glutamine gamma-glutamyltransferase activity) [mutant phenotype: PMID 18224415]
6. protein-glutamine gamma-glutamyltransferase activity, enabled by F13a1 [mutant phenotype: PMID 18224415]
   part of: blood coagulation, fibrin clot formation (part of blood coagulation (occurs in plasma)) [PMID 18224415]

Gene products: F13a1, F13b, F2

Model: F13a1 and F13b-mouse-blood clotting